Category: Roussy-Levy Syndrome (disorder)
Organism: Homo sapiens
Source: DisGeNet, disease

Members (8):
1. FIG4, HOXD10, LRSAM1, MORC2, MPZ, PMP22, SLC25A46, TRPV4